Automatic matches of the figure's words to Homo sapiens gene names (unchecked): RAC1, CDC42, RHOA, RHO

Caption: Role of Rac1/RhoA balance in endothelial barrier integrity: impact of ROS and NO. (A) Basal permeability. In quiescent endothelial cells, cytosolic Rac1 is dominant and inhibits RhoA activation. Rac1/Cdc42 stabilizes both the cortical actin and the adherens junction components (VE-cadherin/β-catenin). Basal eNOS activity generates NO (blue pathway), which dampens any superoxide production within endothelial cells. In addition, low levels of NO increase cAMP, whereas high levels decrease cAMP. Agents that tend to strengthen barrier integrity can either increase cAMP, leading to an increase in the Rac1/RhoA ratio (e.g., ANP), or increase eNOS activity (e.g., S1P). (B) Increased permeability. In response to proinflammatory mediators (e.g., VEGF, thrombin, histamine), RhoA becomes dominant and inhibits cytosolic Rac1. Activation of GPCRs increases intracellular Ca2+ levels (via TRP channels) and activates RhoA. RhoA (via Rho kinase) (1) increases the PTK/PTP ratio, leading to disorganization of adherens junctions, and (2) activates MLCK and inhibits MLCP, leading to actomyosin-mediated contraction. Paradoxically Rho kinase activates Rac1 at the membrane, leading to activation of NADPH oxidase and superoxide production (red pathway), which in turn increases the PTK/PTP ratio. The increased intracellular Ca2+ also activates eNOS. Although low levels of NO (not shown) tend to stabilize adherens junctions, higher levels of NO (shown) favor disruption of the junctions as well as increasing MLCK activity (blue pathways).
Paper: Role of reactive oxygen and nitrogen species in the vascular responses to inflammation. Peter R. Kvietys, et al. Free Radic Biol Med. ;52(3):556-592. PMC3348846, F3
Pathway figure: Role of Rac1/RhoA balance in endothelial barrier integrity: impact of ROS and NO
